3-(3-chlorophenoxymethyl)-1-(tetrahydropyran-4-yl)-1H-pyrazolo(3,4-d)pyrimidin-4-ylamine
Homo sapiens, Comparative Toxicogenomics Database, MeSH C560271

Interactions in context:
- 3-(3-chlorophenoxymethyl)-1-(tetrahydropyran-4-yl)-1H-pyrazolo(3,4-d)pyrimidin-4-ylamine binds to and results in decreased activity of CSNK1E protein (PMID 38677657)
- [3-(3-chlorophenoxymethyl)-1-(tetrahydropyran-4-yl)-1H-pyrazolo(3,4-d)pyrimidin-4-ylamine binds to and results in decreased activity of CSNK1E protein] which results in decreased phosphorylation of TARDBP protein (PMID 38677657)
